Organism: Ruthia magnifica subsp. Calyptogena magnifica

Member: tRNA (guanine-N(7)-)-methyltransferase, gene trmB (Rmag_0997), UniProt A1AXP6, EC 2.1.1.33
  guanosine(46) in tRNA + S-adenosyl-L-methionine = N(7)-methylguanosine(46) in tRNA + S-adenosyl-L-homocysteine [RHEA:42708]
  Function: Catalyzes the formation of N(7)-methylguanine at position 46 (m7G46) in tRNA.

Pathway: N(7)-methylguanine-tRNA biosynthesis (trna modification) in Ruthia magnifica subsp. Calyptogena magnifica.
